Pathway figure: Decreased glucose regulates action potential frequency of VMH GI neurons
Paper: AMP-activated protein kinase and nitric oxide regulate the glucose sensitivity of ventromedial hypothalamic glucose-inhibited neurons. Beth Ann Murphy, et al. Am J Physiol Cell Physiol. 2009 Sep;297(3):C750-C758. PMC3496683, F9
Automatic matches of the figure's words to Homo sapiens gene names (unchecked): SLC2A1, SGCB, PRKAB1, CFTR, NOS1, PRKAA1, PRKAB2, PRKAG3, PRKAG1, PRKAA2, PRKAG2

Caption: Diagram of the signaling pathway by which decreased glucose regulates action potential frequency of VMH GI neurons. Decreased extracellular glucose leads to decreased glucose uptake, metabolism, and ATP production, resulting in AMPK activation. AMPK activation phosphorylates nNOS and increases the production of NO via the conversion of l-arginine to l-citrulline. NO binds to its receptor, soluble guanylyl cyclase (sGC), and leads to cGMP production. cGMP increases the level of AMPK activation. This amplification of AMPK activity inactivates the CFTR Cl− conduction. Closure of this Cl− conductance causes depolarization of GI neurons and leads to neurotransmitter release. GK, glucokinase.
